The Niacin/Nicotinamide Transporter (NNT) Family (TC 9.A.23)
============================================================

Transporter Classification Database family. Class 9: Incompletely Characterized Transport Systems; subclass 9.A: Recognized transporters of unknown biochemical mechanism. 2 transport systems.

9.A.23.1.1  The putative niacin/nicotinamide transporter, NiaY (Rodionov et al., 2009)
Example: NiaY of Bacillus halodurans (Q9K7V5) [Bacteria]
Substrates: nicotinamide, nicotinic acid
Protein: Q9K7V5 - BH3254 protein - bacillus halodurans - 8 TMS - Membrane / Multi-pass membrane protein
PMIDs: 11058132

9.A.23.1.2  Uncharacterized protein of 390 aas and 11 TMSs. Its gene maps adjacent to and in the same operon with a nicotinate phosphoribosyl transferase gene and a MATE family (TC# 2.A.66) exporter gene.
Example: Bacteria Tenericutes UP of Acholeplasma laidlawii
Protein: ACL_RS02460 (A9NFH9) - Integral membrane protein - Acholeplasma laidlawii (strain PG-8A) - 11 TMS